Reaction: beta-D-glucosaminyl-(1->4)-alpha-D-glucosamine [side 1] + 3 H(+) [side 2] + N(pros)-phospho-L-histidine residue [side 2] = alpha-chitobiose 6'-phosphate [side 2] + Protein-Histidines [side 2]
Mass and charge balanced. Transport between compartments.
Compounds:
- beta-D-glucosaminyl-(1->4)-alpha-D-glucosamine (MNXM148871; chebi:50676), C12H24N2O9, charge 0, SMILES N[C@@H]1[C@@H](O)[C@H](O[C@@H]2O[C@H](CO)[C@@H](O)[C@H](O)[C@H]2N)[C@@H](CO)O[C@@H]1O
- H(+) (MNXM1; mnx:PROTON), H, charge 1, SMILES [H+]
- N(pros)-phospho-L-histidine residue (MNXM726468; chebi:64837), C6H6N3O4P*2, charge -2, SMILES [*]N[C@@H](CC1=CN=CN1P(=O)([O-])[O-])C([*])=O
- alpha-chitobiose 6'-phosphate (MNXM148872; metacycM:CPD-16165), C12H25N2O12P, charge 0, SMILES [NH3+][C@@H]1[C@@H](O)[C@H](O[C@@H]2O[C@H](COP(=O)([O-])[O-])[C@@H](O)[C@H](O)[C@H]2[NH3+])[C@@H](CO)O[C@@H]1O
- Protein-Histidines (MNXM680853; seedM:cpd27934), C6H8N3O*2, charge 1, SMILES [*][NH2+][C@@H](CC1=CNC=N1)C([*])=O

The same reaction in each source database:
- ModelSEED: PTSH-PHOSPHORYLATED [inside] + alpha-chitobiose [outside] = Protein-Histidines [inside] + alpha-chitobiose 6'-phosphate [inside]

Names: protein-N(pi)-phosphohistidine--N,N'-diacetylchitobiose phosphotransferase
EC numbers: 2.7.1.196 (protein-N(pi)-phosphohistidine--N,N'-diacetylchitobiose phosphotransferase)
Source identifiers: ModelSEED rxn41321
MetaNetX MNXR183977
